Organism: Saccharomyces cerevisiae S288C
Source: YHTP2008, clusters from affinity purification and mass spectrometry

Subunits:
1. SKI2
2. SKI3
3. SKI8
4. YKL023W

Related known complex: Ski Complex

Complex: High-throughput cluster 101